# KLHL14
Organism: Homo sapiens
Identifier: Q9P2G3
Protein name: Kelch-like protein 14

Regulation collected from pathway and interaction resources:
CREB1 (Cyclic AMP-responsive element-binding protein 1) activates KLHL14 [SPIKE; PMID 20864035]
MYC (Myc proto-oncogene protein) inhibits KLHL14 [SPIKE; PMID 17093053]
AR (Androgen receptor) regulates transcription of KLHL14 [HTRIdb; PMID 20610535]

Intercellular roles and location: intracellular